Adipor2 (MGI:MGI:93830)
Organism: Mus musculus
Type: Gene Ontology causal activity model

Annotated activities:
- Adipor2 has adiponectin binding; input Adipoq [PMID 12802337]
- Adipor2 has identical protein binding [PMID 12802337]
- Adipor2 acts causally upstream of or within adiponectin-activated signaling pathway [PMID 12802337]
- Adipor2 has protein binding; input Adipor1 [PMID 12802337]
- Adipor2 has signaling receptor activity [PMID 12802337]
Other statements:
- Adipor2 (located in plasma membrane) [PMID 12802337]